Caption: The TORC1 inhibitors Nprl2/3 and Tsc1/2 prevent apoptosis during amino-acid starvation in young egg chambers. (a) In the presence of amino acids, the TORC1 inhibitors Nprl2/3 are inactive while the insulin pathway inhibits the activity of Tsc1/2. Thus, TORC1 activity is high driving anabolic metabolism and growth. (b) In the absence of amino acids, Nprl2/3 functions to inhibit TORC1 activity. Amino-acid starvation also results in reduced insulin signaling, leading to activation of the Tsc1/2 complex due to the reduced activity of its inhibitor Akt1. Together Nprl2/3 and Tsc1/2 sufficiently inhibit TORC1 activity to induce an essential stress response (c) In nprl2 or nprl3 knockdowns, cells fail to adequately downregulate TORC1 activity in response to amino-acid starvation triggering apoptosis. (d) In Tsc1 knockdowns, TORC1 activity also remains inappropriately high during amino-acid starvation triggering apoptosis
Paper: The TORC1 inhibitors Nprl2 and Nprl3 mediate an adaptive response to amino-acid starvation in Drosophila. Y Wei, et al. Cell Death Differ. 2014 Sep;21(9):1460-1468. PMC4131179, F6
Pathway figure: The TORC1 inhibitors Nprl2/3 and Tsc1/2 prevent apoptosis during amino-acid starvation in young egg chambers
